TGF-beta-3-TGFR complex
Organism: Mus musculus
Complex Portal accession: CPX-826
Also called: TGF-beta-3 signaling complex
Assembly: Heterohexamer

Cytokine-receptor complex that plays an important role in embryogenesis, tissue development, cell proliferation, differentiation and maturation, immune regulation and carcinogenesis. Binding of Tgfb3 (CPX-825) to its receptor subunits results in the phosphorylation of Tgfbr1 on Thr-185 and Thr-186 by the constitutively active Tgfbr2. Activated Tgfbr1 phosphorylates Smad2 (Q62432) which dissociates from the receptor and activates the canonical SMAD-dependent TGF-beta signaling cascade.

Properties: Complex assembly is sequential and cooperative, starting with TGFB3:TGFR2 followed by addition of TGFR1. TGFR2 binds with high affinity and is responsible for cooperative recruitment and transphosphorylation of its low-affinity TGFR1 partner.

Gene Ontology: plasma membrane (GO:0005886); protein serine/threonine kinase activity (GO:0004674); ATP binding (GO:0005524); transforming growth factor beta receptor signaling pathway (GO:0007179); transforming growth factor beta1-type II receptor-type I receptor complex (GO:0070021); SMAD binding (GO:0046332); transforming growth factor beta receptor activity, type I (GO:0005025)

Components:
1. Tgfb3 processed chain (Transforming growth factor beta-3 proprotein, UniProt P17125-PRO_0000033799), 2 copies
2. Tgfbr2 (TGF-beta receptor type-2, UniProt Q62312), 2 copies
3. Tgfbr1 (TGF-beta receptor type-1, UniProt Q64729), 2 copies

EC: 2.7.11.30
Rhea reactions: RHEA:18673, RHEA:44880
Evidence: biological system reconstruction evidence based on orthology evidence used in manual assertion (ECO:0005544)
References: PMID 22943793, PMID 9389648, PMID 18243111